Kinetic measurements of one enzymatic reaction
Escherichia coli: glutamate---cysteine ligase (EC 6.3.2.2), gshA (Q8X900), gshA (P0A6W9), gshA (P0A6X0). Source: Escherichia coli gamma-Glutamylcysteine Synthetase (PMID 11675389).
  forward direction; cofactor Mn2+; recombinant; pH 8.2, 37 °C; concentration(Mn2+) 0.01 M, concentration(ATP) 0.01 M, Km(L-Allylglycine) 0.0042 ± 0.0004 M, concentration(L-Glutamate) 0.025 M, Vmax 25.47 ± 0.5833 mol s^-1 g^-1
Escherichia coli: glutamate---cysteine ligase (EC 6.3.2.2), gshA (Q8X900), gshA (P0A6X0), gshA (P0A6W9). Source: Escherichia coli gamma-Glutamylcysteine Synthetase (PMID 11675389).
  forward direction; cofactor Mg2+; recombinant; pH 8.2, 37 °C; concentration(L-Glutamate) 0.025 M, concentration(Mg2+) 0.025 M, concentration(ATP) 0.01 M, Km(L-Allylglycine) 0.0069 ± 0.0006 M, Vmax 290 ± 5 mol s^-1 g^-1

Reaction: ATP + L-Glutamate + L-Allylglycine <-> ADP + Phosphate + L-gamma-Glutamyl-L-allylglycine (SABIO-RK)